D-Glucosylsphingosine (cpd01993) in ModelSEED biochemistry

formula C24H48NO7, charge 1, mass 462.0; SMILES CCCCCCCCCCCCC/C=C/[C@@H](O)[C@@H]([NH3+])CO[C@@H]1O[C@H](CO)[C@@H](O)[C@H](O)[C@H]1O; InChIKey HHJTWTPUPVQKNA-JIAPQYILSA-O

Synonyms: (2S,3R,4E)-2-amino-3-hydroxyoctadec-4-en-1-yl beta-D-glucopyranoside; 1-O-beta-D-glucosylsphingosine; 1-glucosyl-sphing-4-enine; D-glucosyl-sphingosine; beta-D-glucosyl-(1<->1)-sphing-4-enine; beta-D-glucosyl-(1<->1)-sphing-4-enine(1+); beta-D-glucosyl-(1<->1)-sphingosine(1+); beta-D-glucosylsphing-4-enine(1+)

KEGG C03108; MetaCyc CPD-13297; ChEBI 83992

Formed in:
- H2O + H+ + Glucosyl-Cermaides <=> D-Glucosylsphingosine + Fatty-Acids (rxn22786, EC 3.5.1.109)
- H2O + H+ + Glucocerebroside <=> D-Glucosylsphingosine + Fatty-Acids (rxn41368, EC 3.5.1.109)
- H2O + H+ + Glucocerebroside <=> Carboxylic acid + D-Glucosylsphingosine (rxn49977)
Consumed in:
- H2O + D-Glucosylsphingosine <=> D-Glucose + Sphingoid (rxn54638)